Organism: Arabidopsis thaliana
Source: PlantGSEA

Genes (150):
AT2G45315, AT1G17255, AT5G53048, AT5G43725, AT1G07119, AT2G42485, AT1G26208, AT1G34844, AT2G35738, AT4G38545, AT3G52605, AT3G51075, AT2G31585, AT4G12917, AT2G43375, AT5G19221, AT2G21188, AT1G31935, AT1G67328, AT2G35945, AT4G26488, AT3G22121, AT3G57157, AT1G29357, AT2G42247,
GUT15, AT1G76892, AT1G16489, AT2G41312, AT3G45638, AT2G22821, AT4G15242, AT2G46192, AT3G04485, AT1G77138, AT1G75295, AT3G51238, AT1G13448, AT2G21187, AT4G20362, AT1G01448, AT4G14548, AT4G26795, AT5G41612, AT1G11592, AT4G06701, AT1G10682, AT1G60505, AT2G06002, AT2G26355,
AT1G72855, AT1G58590, AT1G26218, AT1G60545, AT3G12965, AT2G14115, AT5G01175, AT5G06865, AT2G36792, AT3G14172, AT1G15175, AT2G42365, AT4G17098, AT4G37432, AT1G34418, AT1G18415, AT1G69587, AT1G33415, AT1G67792, AT3G56408, AT3G01202, AT2G33051, AT5G24735, AT3G07215, AT2G18735,
AT5G01595, AT1G29785, AT5G05435, AT4G40065, AT1G78265, AT1G60525, AT5G66558, AT1G04295, AT5G36002, AT2G30362, AT4G13505, AT2G44255, AT3G46658, AT3G48115, AT3G27990, AT1G69252, AT4G13495, AT1G24148, AT4G31248, AT2G24755, AT3G52535, AT1G48315, AT5G63195, AT2G15128, AT1G07728,
AT2G15555, AT3G52072, AT5G15845, AT1G51645, AT1G74088, AT5G67488, AT1G11185, AT1G67105, AT3G18535, AT4G03935, AT2G13665, AT2G07042, AT5G28262, AT2G44798, AT1G46554, AT2G32795, AT1G80325, AT1G76878, AT1G56612, AT5G48775, AT5G03285, AT5G07322, AT3G21755, AT1G67365, AT5G09443,
AT4G08035, AT3G63445, AT3G13061, AT5G54569, AT2G09795, AT3G06125, AT1G11175, AT3G05905, AT3G13277, AT4G01593, AT4G26095, AT5G43403, AT5G59732, AT3G24518, AT3G26612, AT4G04221, AT5G18255, AT1G69572, AT1G22403, AT4G36648, AT5G18245, AT2G23672, AT5G64572, AT3G01142, AT2G45023

AGI mlncRNAs expressed in wild type or upf1–1 (Table S3 PubmedID:19181858)

Gene set: KURIHARA-MLNCRNAS_AGI_WT_UPF1-1_DIFF
The nonsense-mediated mRNA decay (NMD) pathway is a well-known eukaryotic surveillance mechanism that eliminates aberrant mRNAs that contain a premature termination codon (PTC). The UP-Frameshift (UPF) proteins, UPF1, UPF2, and UPF3, are essential for normal NMD function. Several NMD substrates have been identified, but detailed information on NMD substrates is lacking. Here, we noticed that, in Arabidopsis, most of the mRNA-like nonprotein-coding RNAs (ncRNAs) have the features of an NMD substrate. We examined the expression profiles of 2 Arabidopsis mutants, upf1-1 and upf3-1, using a whole-genome tiling array. The results showed that expression of not only protein-coding transcripts but also many mRNA-like ncRNAs (mlncRNAs), including natural antisense transcript RNAs (nat-RNAs) transcribed from the opposite strands of the coding strands, were up-regulated in both mutants. The percentage of the up-regulated mlncRNAs to all expressed mlncRNAs was much higher than that of the up-regulated protein-coding transcripts to all expressed protein- coding transcripts. This finding demonstrates that one of the most important roles of NMD is the genome-wide suppression of the aberrant mlncRNAs including nat-RNAs.
Authors: Liming Lai and Xijin Ge
Collection: Literature
